Organism: Homo sapiens

Regulation collected from pathway and interaction resources:
- MAP3K3 (Mitogen-activated protein kinase kinase kinase 3) acts on [this gene product] [HINT, PhosphoPoint, SPIKE; PMID 14743216, 32707033, 17145710]
- RIPK3 (Receptor-interacting serine/threonine-protein kinase 3) acts on [this gene product] [PhosphoPoint, SPIKE; PMID 14743216, 17145710]
- TBK1 (Serine/threonine-protein kinase TBK1) acts on [this gene product] [PhosphoPoint, SPIKE; PMID 14743216, 17145710]
- ESR1 (Estrogen receptor) regulates transcription of [this gene product] [HTRIdb; PMID 18414489]
- Binding partners, no direction known: ATG10 [SPIKE; PMID 20562859]; ATG3 [SPIKE; PMID 20562859]; ATP5F1C [HPRD, SPIKE; PMID 16169070]; CCT2 [HINT, IntAct; PMID 30955883, 33836586, 33961781, 35271311, 35449234, 36493755, 37193829, 37852256, 38307855, 30021884]; CRMP1 [HPRD, SPIKE; PMID 16169070]; EEF1G [HPRD, SPIKE; PMID 16169070]; KAT5 [HPRD, SPIKE; PMID 16169070]; MED31 [HPRD, SPIKE; PMID 16169070]; TCP1 [HINT, HPRD; PMID 30955883, 31253771, 33836586, 33961781, 35271311, 35449234, 36493755, 37193829, 37852256, 38307855, 9250675]; TECPR1 [SPIKE; PMID 20562859]; ZNRD2 [HINT, HPRD, HuRI, IntAct; PMID 35271311, 11591653, 25416956, 31515488, 32296183]

Intercellular roles and location: intracellular

Target: CCT7
Identifier: Q99832
Protein name: T-complex protein 1 subunit eta